Text mining of the figure suggests these Homo sapiens genes: BCR, CD19, CD5, CXCR4, MYD88, LYN, SYK, CD79A, CD79B, BTK, BLNK, BCL10, MYC

Caption: BTK is a crucial component of antigendependent BCR signaling that regulates B cell proliferation and survival. Meanwhile, BTK also participates in antigen-independent Toll-like receptor signaling and chemokine receptor signaling, regulates B cell adhesion, migration, and tumor microenvironment forces.
Paper: Inhibitors targeting Bruton’s tyrosine kinase in cancers: drug development advances. Tingyu Wen, et al. Leukemia. 2021;35(2):312-332. PMC7862069, F3
Pathway figure: Inhibitors targeting Bruton’s tyrosine kinase in cancers: drug development advances
